Organism: Homo sapiens
Type: enzyme
Location: Cytoplasmic
General function: Involved in zinc ion binding
Domains: APOBEC_C; (PF05240), APOBEC_N (PF08210)

Associated metabolites:
Deoxyuridine; Deoxycytidine; Ammonia; Cytidine; Uridine; Water

Gene Ontology:
Function: hydrolase activity, acting on carbon-nitrogen (but not peptide) bonds, in cyclic amidines; cation binding; transition metal ion binding; zinc ion binding; ion binding; hydrolase activity, acting on carbon-nitrogen (but not peptide) bonds; metal ion binding; binding; catalytic activity; hydrolase activity

References:
PMID 11181995, PMID 12202747

Protein: AID (gene AID, UniProt Q546Y9, HMDBP03052); also called SubName: Activation-induced cytidine deaminase